SynGO synapse annotation of Pick1
GO-CAM causal activity model. Organism: Rattus norvegicus.
Rationale: Fig4A-C: Electron micrographs of asymmetric synapses in CA1 stratum radiatum of hippocampus show labelling for PICK1 (small gold particles, 10 nm) in the postsynaptic specialisation. Fig5A: Transverse histogram shows the number of gold particles at different distances (nm) from the outer margin of the postsynaptic density specialization (PSS) (zero), in postsynaptic (negative values) and presynaptic (positive values) directions, respectively. This histogram shows that the distribution of PICK1 immunogold particles in both presynapses as well as postsynapse. Fig5C-D: The specificity of the immunogold labelling was checked by preabsorption with the immunizing peptide which nearly abolished the labelling for PICK1. Fig1B-C: siRNA sequences (E3, E5, E7) against PICK1 were used to knock down PICK1 protein in dissociated hippocampal cell cultures and these extracts were subjected to SDS-PAGE and immunostained with the PICK1 and GAPDH antibody. Comparisons were made with extracts from cells not exposed to siRNA (MOCK). The intensity of PICK1 staining was decreased after transfection for all three siRNA sequences used indicating its specificity against PICK1.. Experimental description: Wistar male rats were used for the EM experiments.

Annotated activities:
1. activity of Pick1 [confocal microscopy, electron microscopy, immunodetection assay: PMID 19071197]
   occurs in: postsynaptic specialization (part of glutamatergic synapse (part of hippocampal formation)) [PMID 19071197]

Gene products: Pick1